EC 3.4.21.106: hepsin (BRENDA) (part 2 of 3)
Reaction: cleavage after basic amino-acid residues, with Arg strongly preferred to Lys

IC50:
- 0.000045 mM for (S)-N-(4-bromobenzyl)-4-(3-(3-carbamimidoylphenyl)-2-(naphthalene-2-sulfonamido)propanoyl)piperazine-1-carboxamide (pH not specified in the publication, temperature not specified in the publication); Homo sapiens [Franco 2015]

KM:
- 0.05 mM for L-Asp-L-Ala-L-Ala-L-Arg-4-nitroanilide (in 0.3M Tris-HCl, 0.3 M imidazole, and 0.5 M NaCl, pH 8.4, at 37°C); Homo sapiens [Raevskaya 2010]
- 0.05 mM for L-Asp-L-Lys-(gamma-Cbo)-L-Pro-L-Arg-4-nitroanilide (in 0.3M Tris-HCl, 0.3 M imidazole, and 0.5 M NaCl, pH 8.4, at 37°C); Homo sapiens [Raevskaya 2010]
- 0.068 mM for Abz-RQLRVVGGY(3-NO2); Homo sapiens [Beliveau 2009]
- 0.07 mM for Abz-RQRRVVGGY(3-NO2); Homo sapiens [Beliveau 2009]
- 0.072 mM for Abz-RRARVVGGY(3-NO2); Homo sapiens [Beliveau 2009]
- 0.085 mM for Abz-RQRRALEKY(3-NO2) (peptide sequence from alphaEbeta7 integrin); Homo sapiens [Beliveau 2009]
- 0.109 mM for Abz-RQYRVVGGY(3-NO2); Homo sapiens [Beliveau 2009]
- 0.114 mM for Abz-KQSRKFVPY(3-NO2) (peptide sequence from trask); Homo sapiens [Beliveau 2009]
- 0.14 mM for Abz-SKLRVVGGY(3-NO2) (peptide sequence from proMSP-1); Homo sapiens [Beliveau 2009]
- 0.175 mM for Abz-RQARYVGGY(3-NO2); Homo sapiens [Beliveau 2009]
- 0.189 mM for Abz-RKRRGSRGY(3-NO2) (peptide sequence from filaggrin); Homo sapiens [Beliveau 2009]
- 0.191 mM for Abz-RQARAVGGY(3-NO2); Homo sapiens [Beliveau 2009]
- 0.22 mM for Abz-RAARVVGGY(3-NO2); Homo sapiens [Beliveau 2009]
- 0.29 mM for Abz-RLARVVGGY(3-NO2); Homo sapiens [Beliveau 2009]
- 0.369 mM for Abz-RQARVVGGY(3-NO2); Homo sapiens [Beliveau 2009]
- 0.369 mM for Abz-RQARVVGGY(3-NO2) (peptide sequence from matriptase); Homo sapiens [Beliveau 2009]
- 0.373 mM for Abz-SKGRSLIGY(3-NO2) (peptide sequence from PAR-2); Homo sapiens [Beliveau 2009]

kcat:
- 0.5 s-1 for Abz-RAARVVGGY(3-NO2); Homo sapiens [Beliveau 2009]
- 0.5 s-1 for Abz-RQARAVGGY(3-NO2); Homo sapiens [Beliveau 2009]
- 0.5 s-1 for Abz-RQARYVGGY(3-NO2); Homo sapiens [Beliveau 2009]
- 0.5 s-1 for Abz-RRARVVGGY(3-NO2); Homo sapiens [Beliveau 2009]
- 0.6 s-1 for Abz-RLARVVGGY(3-NO2); Homo sapiens [Beliveau 2009]
- 1.1 s-1 for Abz-RQYRVVGGY(3-NO2); Homo sapiens [Beliveau 2009]
- 1.4 s-1 for Abz-RQARVVGGY(3-NO2); Homo sapiens [Beliveau 2009]
- 1.4 s-1 for Abz-RQARVVGGY(3-NO2) (peptide sequence from matriptase); Homo sapiens [Beliveau 2009]
- 1.4 s-1 for Abz-RQRRVVGGY(3-NO2); Homo sapiens [Beliveau 2009]
- 1.5 s-1 for Abz-RQLRVVGGY(3-NO2); Homo sapiens [Beliveau 2009]
- 12 s-1 for Abz-KQSRKFVPY(3-NO2) (peptide sequence from trask); Homo sapiens [Beliveau 2009]
- 15 s-1 for Abz-SKGRSLIGY(3-NO2) (peptide sequence from PAR-2); Homo sapiens [Beliveau 2009]
- 16 s-1 for Abz-SKLRVVGGY(3-NO2) (peptide sequence from proMSP-1); Homo sapiens [Beliveau 2009]
- 39 s-1 for Abz-RQRRALEKY(3-NO2) (peptide sequence from alphaEbeta7 integrin); Homo sapiens [Beliveau 2009]
- 66 s-1 for Abz-RKRRGSRGY(3-NO2) (peptide sequence from filaggrin); Homo sapiens [Beliveau 2009]

Specific activity:
- 10.67 µmol/min/mg; Rattus norvegicus [Zhukov 1997]

Function:
- physiological function (addition of hepsin to osteoarthritis cartilage in explant culture induces significant collagen and aggrecan release and activates metalloproteinases proMMP-1 and proMMP-3. Hepsin directly cleaves the aggrecan core protein at a cleavage site within the interglobular domain. Hepsin expression correlates with synovitis as well as tumour necrosis factor alpha expression, and is induced in cartilage by a pro-inflammatory stimulus. Hepsin demonstrates markedly reduced capacity to activate proteinase-activated receptor-2, compared with matriptase); Homo sapiens [Wilkinson 2017]
- physiological function (deletion of hepsin in mice results in enlarged hepatocytes and narrowed liver sinusoids. Metastatic cancer cells preferentially colonize the hepsin-/- mouse liver as a result of the retention of tumor cells because of narrower sinusoids. The enlarged hepatocytes express increased levels of connexin, which results from defective prohepatocyte growth factor processing and decreased c-Met phosphorylation in the livers of hepsin-/- mice. Treatment of hepsin-/- mice with recombinant hepatocyte growth factor rescues these phenotypes, and treatment of wild-type mice with an hepatocyte growth fator antagonist recapitulates the phenotypes observed in hepsin-/- mice); Mus musculus [Hsu 2012]
- physiological function (hepsin alone and not matriptase or HGFA plays a key role in diminishing epithelial cell membrane integrity through degradation of desmogelin-2 in breast cancer cells); Homo sapiens [Damalanka 2019]
- physiological function (hepsin andmyc cooperate during the progression to high-grade prostatic adenocarcinoma); Mus musculus [Nandana 2010]
- physiological function (hepsin knockdown increases the kinetic prothrombin time and significantly reduces the factor VIIa plasma levels); Danio rerio [Khandekar 2014]
- physiological function (hepsin promotes invasive prostate tumor growth and metastasis); Mus musculus [Li 2009]
- physiological function (membrane-bound hepsin is the enzyme responsible for the physiological cleavage of uromodulin, the most abundant protein in the urine. Hepsin physically interacts with uromodulin and cleaves at the physiological site in vitro and in vivo); Mus musculus [Brunati 2015]
- physiological function (the macrophage-stimulating protein/RON signaling pathway is regulated by hepsin in tissue homeostasis and in disease pathologies, such as in cancer and immune disorders); Homo sapiens [Ganesan 2011]
- physiological function hepsin inhibits the internal ribosome entry site activity and expression of CDK11p58,which is associated with cell cycle progression and pro-apoptotic signaling in prostate cancer. Hepsin suppresses CDK11p58 internal ribosome entry site activity in prostate cancer by modulating transacting factor unr expression and eIF-2alpha phosphorylation. Hepsin inhibits the expression of unr by directly binding to unr internal ribosome entry site element and suppressing its activity, and also represses eIF-2alpha phosphorylation through down-regulating the expression and phosphorylation of general control nonderepressible-2; Homo sapiens [Zhang 2015]

Expression:
- hepsin expression correlates with synovitis as well as tumour necrosis factor alpha expression, and is induced in cartilage by a pro-inflammatory stimulus; Homo sapiens [Wilkinson 2017]

Localisation:
- cell membrane; Cricetulus griseus [Kurachi 1994]
- cell surface; Homo sapiens [Tsuji 1991a]
- cytoplasm (hepsin is detected in the cytoplasm and membrane of hepatocytes. In ovarian tumor cells, cytoplasmic localization of hepsin is prevalent in mucinous, endometrioid and transitional cell carcinomas, while the majority of serous and clear cell carcinomas display membranous localization); Homo sapiens [Miao 2008]
- cytoplasm (non-transmembrane isoform); Homo sapiens [Li 2005]
- membrane; Rattus norvegicus, Homo sapiens [Zhukov 1997, Kazama 1995]
- membrane (has an integral transmembrane domain near the N-terminus); Homo sapiens [Wu 2007]
- membrane (hepsin is detected in the cytoplasm and membrane of hepatocytes. In ovarian tumor cells, cytoplasmic localization of hepsin is prevalent in mucinous, endometrioid and transitional cell carcinomas, while the majority of serous and clear cell carcinomas display membranous localization. Membrane-associated hepsin protein is present at desmosomal junctions, where it colocalizes with its putative proteolytic substrate hepatocyte growth factor); Homo sapiens [Miao 2008]
- membrane (transmembrane isoform); Homo sapiens [Li 2005]
- microsome; Rattus norvegicus [Zhukov 1997, Kunii 2006, Nakama 2010]
- plasma membrane; Homo sapiens, Papio ursinus [Tsuji 1991a, Tsuji 1991b, Kurachi 1994, Somoza 2003]
- soluble; Homo sapiens [Wu 2007]

Source tissue:
- Hep-G2.2.1.5 cell and L-02 cell; Homo sapiens [Zhang 2005]
- both isoforms hardly detectable in SW-1417 cells, Colo-201 cells, Colo-205 cells, SW-1222 cells, LS-180 cells, HT-29 cell and LoVo cells; Homo sapiens [Li 2005]
- enzyme is present in most tissues, highest level in liver; Homo sapiens [Tsuji 1991b]
- hepsin is present in most tissues, at a particularly high level in liver; Papio ursinus [Kurachi 1994]
- hepsin presence increases significantly during embryo development in intensity and in the number of tissues; Homo sapiens [Torres-Rosado 1993]
- no activity in SV40 immortalized neonatal epithelial 267B1 cells, DU-145 cells, PC3 cells and SV40 immortalized normal prostate cells; Homo sapiens [Srikantan 2002]
- ubiquitous expression; Papio ursinus [Tsuji 1991a]
- adrenal gland (low level); Papio ursinus [Tsuji 1991b]
- BG-1 cell (strongest transformation on anchorage-independent cell growth); Homo sapiens [Nakamura 2006]
- BG-1 cell (transient transfection of hepsin increases the progress of apoptosis/supresses proliferation. Inhibition of cell growth in monolayer culture. Increased accumulation of p53-dependent apoptosis and caspases-3, -6, and -7 in stabley transfected BG-1 cells); Homo sapiens [Nakamura 2006]
- BHK cell; Cricetulus griseus [Kurachi 1994]
- brain (non-transmembrane isoform highly expressed, whereas transmembrane hepsin is expressed at a relatively lower level); Homo sapiens [Li 2005]
- breast cancer cell (upregulation of hepsin mRNA in estrogen receptor alpha-positive breast tumors compared with estrogen receptor alpha-negative breast tumors); Homo sapiens [Wu 2007]
- Caco-2 cell (non-transmembrane isoform expressed at highest level among investigated cell lines, transmembrane isoform hardly detectable); Homo sapiens [Li 2005]
- CAOV-3 cell; Homo sapiens [Nakamura 2006]
- colon; Homo sapiens [Torres-Rosado 1993]
- colonic adenocarcinoma cell line; Homo sapiens [Li 2005]
- embryo; Homo sapiens [Torres-Rosado 1993]
- endometrial cell line (hepsin expression is significantly higher in endometrial cancer compared to normal endometrium and endometrial hyperplasia. High levels of hepsin expression are associated with advanced stage, high grade, depth of myometrial invasion, cervical involvement, lymph node metastasis, lymph vascular space involvement, ovarian metastasis, and peritoneal cytology of endometrial cancer); Homo sapiens [Matsuo 2008]
- epithelial cell; Homo sapiens [Nakamura 2006]
- epithelium; Homo sapiens [Torres-Rosado 1993]
- FT-293 cell; Homo sapiens [Chen 2010]
- heart (transmembrane isoform only); Homo sapiens [Li 2005]
- HEK-293 cell; Homo sapiens [Owen 2010]
- HEK-293T cell (two isoforms expressed with different molecular weight); Homo sapiens [Li 2005]
- HeLa cell; Homo sapiens [Li 2005]
- Hep-G2 cell; Homo sapiens [Leytus 1988, Tsuji 1991a, Kurachi 1994, Zhang 2005, Wu 2007]
- Hep-G2 cell (hepsin is isolated from HepG2 cell line); Homo sapiens [Halabian 2009]
- hepatocyte; Homo sapiens [Miao 2008]
- hepatocyte (abundant); Homo sapiens [Wu 2007]
- kidney; Papio ursinus, Homo sapiens, Mus musculus [Tsuji 1991a, Tsuji 1991b, Roemer 2004, Brunati 2015]
- kidney (lower levels); Homo sapiens [Wu 2007]
- kidney (non-transmembrane and transmembrane isoform); Homo sapiens [Li 2005]
- liver; Homo sapiens, Rattus norvegicus, Papio ursinus, Mus musculus [Leytus 1988, Zhukov 1997, Tsuji 1991b, Kurachi 1994, Kunii 2006, Wu 2007, Nakama 2010]
- liver (hepsin is cloned from a liver cDNA); Homo sapiens [Beliveau 2009]
- liver (highest level); Papio ursinus [Tsuji 1991a, Tsuji 1991b]
- liver (transmembrane isoform only); Homo sapiens [Li 2005]
- liver cancer cell; Homo sapiens [Zhang 2005]
- liver cell line; Homo sapiens [Zhang 2005]
- LNCaP cell; Homo sapiens [Srikantan 2002, Nakamura 2006, Ganesan 2011]
- LNCaP cell (used as positive control); Homo sapiens [Nakamura 2006]
- LNCaP-17 cell; Mus musculus [Li 2009]
- LNCaP-34 cell; Mus musculus [Li 2009]
- LS174T cell (non-transmembrane and transmembrane isoform highly expressed); Homo sapiens [Li 2005]
- lung; Papio ursinus [Tsuji 1991a, Tsuji 1991b]
- lung (non-transmembrane and transmembrane isoform); Homo sapiens [Li 2005]
- macrophage; Homo sapiens [Ganesan 2011]
- ovary; Homo sapiens [Miao 2008]
- ovary cancer cell (in ovarian cancer hepsin expression is mainly confined to the epithelial cells and not the adjacent stroma); Homo sapiens [Miao 2008]
- ovary cancer cell line; Homo sapiens [Nakamura 2006]
- ovary cancer cell line (elevated hepsin mRNA expression levels in ca. 58% of low grade tumors and ca. 84% of more advanced ovarian carcinomas. Hepsin mRNA expression is significantly higher in primary ovarian serous papillary carcinomas compared to that in omental metastasis); Homo sapiens [Wu 2007]
- OVCAR-3 cell; Homo sapiens [Nakamura 2006]
- pancreas; Papio ursinus [Tsuji 1991a, Tsuji 1991b]
- pancreas (lower levels); Homo sapiens [Wu 2007]
- pituitary gland; Papio ursinus [Tsuji 1991a, Tsuji 1991b]
- PLC/PRF/5 cell; Homo sapiens [Torres-Rosado 1993]
- prostate (lower levels); Homo sapiens [Wu 2007]
- prostate cancer cell (upregulation of hepsin); Homo sapiens [Wu 2007]
- prostate cancer cell line (used as positive control); Homo sapiens [Nakamura 2006]
- prostate epithelium (transgenic animals); Mus musculus [Klezovitch 2004]
- renal cell carcinoma cell; Homo sapiens [Roemer 2004]
- renal cell carcinoma cell (hepsin mRNA levels in early stage cancer are similar to that in normal controls but mRNA levels decrease in more advanced cancers. Patients with lower hepsin mRNA levels have poorer survival rate. In contrast, another study reports lower hepsin mRNA expression in early stage cancers, in some cases of advanced cancer overexpression of hepsin mRNA and patients with high hepsin mRNA levels with poorer survival rates); Homo sapiens [Wu 2007]
- skeletal muscle (transmembrane isoform only); Homo sapiens [Li 2005]
- small intestine (low level); Papio ursinus [Tsuji 1991b]
- spleen (low level); Papio ursinus [Tsuji 1991b]
- spleen (transmembrane isoform only); Homo sapiens [Li 2005]
- SW-403 cell (non-transmembrane and transmembrane isoform highly expressed); Homo sapiens [Li 2005]
- testis; Papio ursinus [Tsuji 1991a, Tsuji 1991b]
- thymus (low level); Papio ursinus [Tsuji 1991b]
- thymus (transmembrane isoform only); Homo sapiens [Li 2005]
- thyroid gland; Papio ursinus [Tsuji 1991a, Tsuji 1991b]
- thyroid gland (lower levels); Homo sapiens [Wu 2007]
- urine; Homo sapiens [Sroka 2015]

Post-translational modification:
- glycoprotein (larger size of enzyme in cell extracts as compared to cell-free translation assay may be due to glycosylation, possible site for N-linked carbohydrate chain attachment is at amino acid 112); Homo sapiens [Tsuji 1991a, Tsuji 1991b]
- proteolytic modification (gene contains a cleavage site for protease activation); Homo sapiens [Leytus 1988]
- proteolytic modification (zymogen is converted to the active protease by cleavage between Arg161 and Ile162); Rattus norvegicus [Zhukov 1997]

Variants:
- biological functions and effects of hepsin are analysed in vitro and in vivo, using endometrial cancer cell lines Ishikawa, HEC-1A, stably transfected with human hepsin. A significant inhibitory effect on cell growth in a monolayer culture system and in anchorage-independent cell growth in soft agar in vitro is observed. In a xenograft model, growth inhibitory effects are shown observed when compared with the effects of mock-transfected cells used as a control. Hepsin shows potential inhibitory effects mediated by the induction of 14-3-3sigma expression which leads to both cell cycle arrest at the G2/M phase through cyclin B and cyclin A and the p53-dependent pathway activated by increasing the level of Bak and reducing the level of Bcl-2 and Bcl-xL; Homo sapiens [Nakamura 2008]
- hepsin-deficient mice are viable and fertile, grow normally, have no detectable defects in liver histology and biochemistry. Blood clotting and tail bleeding times are also normal. Serum concentrations of bone-derived alkaline phosphatase are ca. 2fold higher in hepsin-deficient mice than in that of control mice; Mus musculus [Wu 2007]
- hepsin-overexpressing LNCaP prostate cancer cells also exhibit increased migration on Laminin-332; Homo sapiens [Tripathi 2008]
- overexpression of hepsin promotes ovarian tumor growth in a mouse model; Homo sapiens [Miao 2008]
- H203A/D257A/S353A (overexpression of catalytically inactive mutant hepsin abrogates its ability to induce tumor growth in a mouse model); Homo sapiens [Miao 2008]

Subunits:
- 1 * 55000, 1 * 42000, 1 * 41000, under non-reducing conditions, SDS-PAGE. 1 * 31000, 1 * 19000, under reducing conditions, SDS-PAGE. 1 * 62000, MALDI-TOF mass spectrometry; Rattus norvegicus [Kunii 2006]
- x * 42038, calculated from amino acid sequence; Homo sapiens [Raevskaya 2010]
- x * 43000, SDS-PAGE; Homo sapiens [Raevskaya 2010]
- x * 51000 + x * 28000; Homo sapiens [Kurachi 1994]
- x * 51000, SDS-PAGE and Western blot analysis; Homo sapiens, Rattus norvegicus [Wu 2007]
- dimer (1 * 31000 + 1 * 19000, SDS-PAGE under reducing conditions); Rattus norvegicus [Zhukov 1997]

Molecular weight:
- 19000 Da (1 * 31000 + 1 * 19000, SDS-PAGE under reducing conditions); Rattus norvegicus [Zhukov 1997]
- 19000 Da (1 * 55000, 1 * 42000, 1 * 41000, under non-reducing conditions, SDS-PAGE. 1 * 31000, 1 * 19000, under reducing conditions, SDS-PAGE. 1 * 62000, MALDI-TOF mass spectrometry); Rattus norvegicus [Kunii 2006]
- 28000 Da (x * 51000 + x * 28000); Homo sapiens [Kurachi 1994]
- 30000 Da (SDS-PAGE, autocatalytically processed form consisting of amino acids 163-417); Homo sapiens [Beliveau 2009]
- 31000 Da (1 * 31000 + 1 * 19000, SDS-PAGE under reducing conditions); Rattus norvegicus [Zhukov 1997]
- 31000 Da (1 * 55000, 1 * 42000, 1 * 41000, under non-reducing conditions, SDS-PAGE. 1 * 31000, 1 * 19000, under reducing conditions, SDS-PAGE. 1 * 62000, MALDI-TOF mass spectrometry); Rattus norvegicus [Kunii 2006]
- 31000 Da (Western blot analysis, heavy chain of proteolytically processed hepsin); Mus musculus [Klezovitch 2004]
- 35000 Da (amino sequence analysis in both non-reduction and reduction conditions of non-transmembrane isoform); Homo sapiens [Li 2005]
- 41000 Da (1 * 55000, 1 * 42000, 1 * 41000, under non-reducing conditions, SDS-PAGE. 1 * 31000, 1 * 19000, under reducing conditions, SDS-PAGE. 1 * 62000, MALDI-TOF mass spectrometry); Rattus norvegicus [Kunii 2006]
- 42000 Da (1 * 55000, 1 * 42000, 1 * 41000, under non-reducing conditions, SDS-PAGE. 1 * 31000, 1 * 19000, under reducing conditions, SDS-PAGE. 1 * 62000, MALDI-TOF mass spectrometry); Rattus norvegicus [Kunii 2006]
- 42038 Da (x * 42038, calculated from amino acid sequence); Homo sapiens [Raevskaya 2010]
- 43000 Da (x * 43000, SDS-PAGE); Homo sapiens [Raevskaya 2010]
- 44000 Da (SDS-PAGE, enzyme after cell-free translation assay); Homo sapiens [Tsuji 1991b]
- 45000 Da (SDS-PAGE, enzyme derived from cell free translation assays); Homo sapiens [Tsuji 1991a]
- 45000 Da (SDS-PAGE, molecular weight of used fragment containing amino acids 45-417); Homo sapiens [Beliveau 2009]
- 45000 Da (Western blot analysis, SDS-PAGE, transmembrane isoform expressed in HEK-293T cells, amino sequence analysis of transmembrane isoform); Homo sapiens [Li 2005]
- 50000 Da (zymogen); Rattus norvegicus [Zhukov 1997]
- 51000 Da; Cricetulus griseus [Kurachi 1994]
- 51000 Da (SDS-PAGE); Homo sapiens [Tsuji 1991a]
- 51000 Da (mature protein, SDS-PAGE); Homo sapiens [Tsuji 1991b]
- 51000 Da (x * 51000 + x * 28000); Homo sapiens [Kurachi 1994]
- 51000 Da (x * 51000, SDS-PAGE and Western blot analysis); Homo sapiens, Rattus norvegicus [Wu 2007]
- 55000 Da (1 * 55000, 1 * 42000, 1 * 41000, under non-reducing conditions, SDS-PAGE. 1 * 31000, 1 * 19000, under reducing conditions, SDS-PAGE. 1 * 62000, MALDI-TOF mass spectrometry); Rattus norvegicus [Kunii 2006]
- 62000 Da (1 * 55000, 1 * 42000, 1 * 41000, under non-reducing conditions, SDS-PAGE. 1 * 31000, 1 * 19000, under reducing conditions, SDS-PAGE. 1 * 62000, MALDI-TOF mass spectrometry); Rattus norvegicus [Kunii 2006]
- 75000 Da (Western blot analysis, SDS-PAGE, non-transmembrane isoform expressed in HEK-293T cells); Homo sapiens [Li 2005]

pH optimum:
- 7-8; Homo sapiens [Kazama 1995]
- 7.5 (assay at); Homo sapiens [Tripathi 2008]
- 8.5; Homo sapiens [Beliveau 2009]

pH range:
- 6-9 (activity with in the range pH 6-9 has no maximum, the activity increases continuously); Rattus norvegicus [Zhukov 1997]

Temperature optimum:
- 37 °C (assay at); Homo sapiens [Beliveau 2009, Tripathi 2008]

pI:
- 7.3 (calculated from amino acid sequence); Homo sapiens [Raevskaya 2010]

Crystal structure:
- extracellular portion of hepsin, starting at residue 46 and continuing to the end of the coding region, hanging drop vapor diffusion method; Homo sapiens [Somoza 2003]
- has scavenger receptor-like cysteine-rich domain and a large loop between residues 241 and 256, which may represent a major determinant for its substrate recognition; Homo sapiens [Wu 2007]
- hepsin in complex with antibody hH35, hanging drop vapor diffusion method, using 18% (w/v) PEG 3350, 0.15 M Mg2SO4 and 0.01 M BaCl2; Homo sapiens [Koschubs 2012]
- molecular docking of inhibitor. The P1 and P2 binding sites are occupied by the conserved Arg and then the variable second side chain, respectively. The 9-fluorenylmethyloxycarbonyl group forms pi-pi interactions with the conserved Trp in the P4 pocket; Homo sapiens [Damalanka 2019]

Cloning:
- cDNA of full lenth hepsin inserted into vector pRK5E, His-tagged hepsin cDNA inserted into vector pCMV.PD5, expression in a chinese hamster ovary expression system; Homo sapiens [Kirchhofer 2005]
- cloned into the SpeI and EcoRI sites of the PB-IRES-hrGFP vector; Mus musculus [Klezovitch 2004]
- cloned into vector pCMV-HA and vector pCMV-flag; Homo sapiens [Zhang 2005]
- expressed in Escherichia coli strains BL21(DE3), BL21(DE3) Codon Plus RIL, and Rosetta pLysS; Homo sapiens [Raevskaya 2010]
- expressed in FS-293 and HEK-293 cells; Homo sapiens [Koschubs 2012]
- expressed in LNCaP cells; Homo sapiens [Owen 2010]
- expressed in stably transfected CHO cells; Homo sapiens [Halabian 2009]
- expression in LNCaP and PC-3 cells; Homo sapiens [Zhang 2015]
- fragment containing amino acids 45-417 is expressed as a C-terminal His-tagged fusion protein in Drosophila S2 cells; Homo sapiens [Beliveau 2009]
- full-length hepsin cDNA construct transiently transfected in BG-1 cell lines. Hepsin stable transfectant BG-1 cells injected in nude mice; Homo sapiens [Nakamura 2006]
- fusion protein with maltose-binding protein; Homo sapiens [Kazama 1995]
- prostate cancer cell lines stably transfected with a hepsin expressing plasmid. Stable transfection of hepsin cDNA in ovarian cancer cell lines. Overexpression in transgenic mice; Homo sapiens [Wu 2007]
- transmembrane isoform and non-transmembrane isoform cloned into vector pcDNA3/Myc-His-(-C), both isoforms expressed in BHK-21 cells, non-transmembrane isoform expressed in bacteria strain DE3, overexpression of myc-tagged non-transmembrane hepsin in HEK-293 cells; Homo sapiens [Li 2005]

References:
[Leytus 1988] Leytus, S.P.; Loeb, K.R.; Hagen, F.S.; Kurachi, K.; Davie, E.W. A novel trypsin-like serine protease (hepsin) with a putative transmembrane domain expressed by human liver and hepatoma cells (1988), Biochemistry, 27, 1067-1074.
[Zhukov 1997] Zhukov, A.; Hellman, U.; Ingelman-Sundberg, M. Purification and characterization of hepsin from rat liver microsomes (1997), Biochim. Biophys. Acta, 1337, 85-95.
[Tsuji 1991a] Tsuji, A.; Torres-Rosado, A.; Arai, T.; Chou, S.H.; Kurachi, K. Characterization of hepsin, a membrane bound protease (1991), Biomed. Biochim. Acta, 50, 791-793.
[Srikantan 2002] Srikantan, V.; Valladares, M.; Rhim, J.S.; Moul, J.W.; Srivastava, S. Hepsin inhibits cell growth/invasion in prostate cancer cells (2002), Cancer Res., 62, 6812-6816.
[Tsuji 1991b] Tsuji, A.; Torres-Rosado, A.; Arai, T.; Le Beau, M.M.; Lemons, R.S.; Chou, S.H.; Kurachi, K. Hepsin, a cell membrane-associated protease. Characterization, tissue distribution, and gene localization (1991), J. Biol. Chem., 266, 16948-16953.
[Kazama 1995] Kazama, Y.; Hamamoto, T.; Foster, D.C.; Kisiel, W. Hepsin, a putative membrane-associated serine protease, activates human factor VII and initiates a pathway of blood coagulation on the cell surface leading to thrombin formation (1995), J. Biol. Chem., 270, 66-72.
[Kurachi 1994] Kurachi, K.; Torres-Rosado, A.; Tsuji, A. Hepsin (1994), Methods Enzymol., 244, 100-114.
[Torres-Rosado 1993] Torres-Rosado, A.; O'Shea, K.S.; Tsuji, A.; Chou, S.H.; Kurachi, K. Hepsin, a putative cell-surface serine protease, is required for mammalian cell growth (1993), Proc. Natl. Acad. Sci. USA, 90, 7181-7185.
[Somoza 2003] Somoza, J.R.; Ho, J.D.; Luong, C.; Ghate, M.; Sprengeler, P.A.; Mortara, K.; Shrader, W.D.; Sperandio, D.; Chan, H.; McGrath, M.E.; Katz, B.A. The structure of the extracellular region of human hepsin reveals a serine protease domain and a novel scavenger receptor cysteine-rich (SRCR) domain (2003), Structure, 11, 1123-1131.
[Zhang 2005] Zhang, J.L.; Zhao, W.G.; Wu, K.L.; Wang, K.; Zhang, X.; Gu, C.F.; Li, Y.; Zhu, Y.; Wu, J.G. Human hepatitis B virus X protein promotes cell proliferation and inhibits cell apoptosis through interacting with a serine protease hepsin (2005), Arch. Virol., 150, 721-741.
[Li 2005] Li, Y.; Yu, Z.; Zhao, X.; Shen, S. Identification and characterization of hepsin/-TM, a non-transmembrane hepsin isoform (2005), Biochim. Biophys. Acta, 1681, 157-165.
[Klezovitch 2004] Klezovitch, O.; Chevillet, J.; Mirosevich, J.; Roberts, R.L.; Matusik, R.J.; Vasioukhin, V. Hepsin promotes prostate cancer progression and metastasis (2004), Cancer Cell, 6, 185-195.
[Kirchhofer 2005] Kirchhofer, D.; Peek, M.; Lipari, M.T.; Billeci, K.; Fan, B.; Moran, P. Hepsin activates pro-hepatocyte growth factor and is inhibited by hepatocyte growth factor activator inhibitor-1B (HAI-1B) and HAI-2 (2005), FEBS Lett., 579, 1945-1950.
[Nakamura 2006] Nakamura, K.; Nasu, Y.; Hongo, A.; Matsuo, T.; Kodama, J.; Ebara, S.; Nagai, A.; Abrzua, F.; Kumon, H.; Hiramatsu, Y. Hepsin shows inhibitory effects through apoptotic pathway on ovarian cancer cell lines (2006), Int. J. Oncol., 28, 393-398.
[Roemer 2004] Roemer, A.; Schwettmann, L.; Jung, M.; Stephan, C.; Roigas, J.; Kristiansen, G.; Loening, S.A.; Lichtinghagen, R.; Jung, K. The membrane proteases adams and hepsin are differentially expressed in renal cell carcinoma. Are they potential tumor markers? (2004), J. Urol., 172, 2162-2166.
[Matsuo 2008] Matsuo, T.; Nakamura, K.; Takamoto, N.; Kodama, J.; Hongo, A.; Abrzua, F.; Nasu, Y.; Kumon, H.; Hiramatsu, Y. Expression of the serine protease hepsin and clinical outcome of human endometrial cancer (2008), Anticancer Res., 28, 159-164.
[Kunii 2006] Kunii, D.; Shimoji, M.; Nakama, S.; Ikebe, M.; Hachiman, T.; Sato, I.; Tamaki, A.; Yamazaki, K.; Aniya, Y. Purification of liver serine protease which activates microsomal glutathione S-transferase: possible involvement of hepsin (2006), Biol. Pharm. Bull., 29, 868-874.
[Wu 2007] Wu, Q.; Parry, G. Hepsin and prostate cancer (2007), Front. Biosci., 12, 5052-5059.
[Beliveau 2009] Beliveau, F.; Desilets, A.; Leduc, R. Probing the substrate specificities of matriptase, matriptase-2, hepsin and DESC1 with internally quenched fluorescent peptides (2009), FEBS J., 276, 2213-2226.
[Miao 2008] Miao, J.; Mu, D.; Ergel, B.; Singavarapu, R.; Duan, Z.; Powers, S.; Oliva, E.; Orsulic, S. Hepsin colocalizes with desmosomes and induces progression of ovarian cancer in a mouse model (2008), Int. J. Cancer, 123, 2041-2047.
[Nakamura 2008] Nakamura, K.; Takamoto, N.; Abarzua, F.; Hongo, A.; Kodama, J.; Nasu, Y.; Kumon, H.; Hiramatsu, Y. Hepsin inhibits the cell growth of endometrial cancer (2008), Int. J. Mol. Med., 22, 389-397.
[Tripathi 2008] Tripathi, M.; Nandana, S.; Yamashita, H.; Ganesan, R.; Kirchhofer, D.; Quaranta, V. Laminin-332 is a substrate for hepsin, a protease associated with prostate cancer progression (2008), J. Biol. Chem., 283, 30576-30584.
[Halabian 2009] Halabian, R.; Roudkenar, M.H.; Esmaeili, N.S.; Masroori, N.; Roushandeh, A.M.; Najafabadi, A.J. Establishment of a cell line expressing recombinant factor VII and its subsequent conversion to active form FVIIa through hepsin by genetic engineering method (2009), Vox Sang., 96, 309-315.
[Owen 2010] Owen, K.A.; Qiu, D.; Alves, J.; Schumacher, A.M.; Kilpatrick, L.M.; Li, J.; Harris, J.L.; Ellis, V. Pericellular activation of hepatocyte growth factor by the transmembrane serine proteases matriptase and hepsin, but not by the membrane-associated protease uPA (2010), Biochem. J., 426, 219-228.
[Nakama 2010] Nakama, S.; Oshiro, N.; Aniya, Y. Activation of rat liver microsomal glutathione transferase by hepsin (2010), Biol. Pharm. Bull., 33, 561-567.
[Li 2009] Li, W.; Wang, B.E.; Moran, P.; Lipari, T.; Ganesan, R.; Corpuz, R.; Ludlam, M.J.; Gogineni, A.; Koeppen, H.; Bunting, S.; Gao, W.Q.; Kirchhofer, D. Pegylated kunitz domain inhibitor suppresses hepsin-mediated invasive tumor growth and metastasis (2009), Cancer Res., 69, 8395-8402.
[Chen 2010] Chen, M.; Chen, L.M.; Lin, C.Y.; Chai, K.X. Hepsin activates prostasin and cleaves the extracellular domain of the epidermal growth factor receptor (2010), Mol. Cell. Biochem., 337, 259-266.
[Nandana 2010] Nandana, S.; Ellwood-Yen, K.; Sawyers, C.; Wills, M.; Weidow, B.; Case, T.; Vasioukhin, V.; Matusik, R. Hepsin cooperates with MYC in the progression of adenocarcinoma in a prostate cancer mouse model (2010), Prostate, 70, 591-600.
[Koschubs 2012] Koschubs, T.; Dengl, S.; Duerr, H.; Kaluza, K.; Georges, G.; Hartl, C.; Jennewein, S.; Lanzendoerfer, M.; Auer, J.; Stern, A.; Huang, K.S.; Packman, K.; Gubler, U.; Kostrewa, D.; Ries, S.; Hansen, S.; Kohnert, U.; Cramer, P.; Mundigl, O. Allosteric antibody inhibition of human Hepsin protease (2012), Biochem. J., 442, 483-494.
[Raevskaya 2010] Raevskaya, A.A.; Kuznetsova, E.M.; Savvateeva, M.V.; Severin, S.E. Isolation, purification, and study of properties of recombinant hepsin from Escherichia coli (2010), Biochemistry, 75, 866-872.
[Ganesan 2011] Ganesan, R.; Kolumam, G.A.; Lin, S.J.; Xie, M.H.; Santell, L.; Wu, T.D.; Lazarus, R.A.; Chaudhuri, A.; Kirchhofer, D. Proteolytic activation of pro-macrophage-stimulating protein by hepsin (2011), Mol. Cancer Res., 9, 1175-1186.
[Khandekar 2014] Khandekar, G.; Jagadeeswaran, P. Role of hepsin in factor VII activation in zebrafish (2014), Blood Cells Mol. Dis., 52, 76-81.
[Zhang 2015] Zhang, C.; Zhang, M.; Wu, Q.; Peng, J.; Ruan, Y.; Gu, J. Hepsin inhibits CDK11p58 IRES activity by suppressing unr expression and eIF-2alpha phosphorylation in prostate cancer (2015), Cell. Signal., 27, 789-797.
[Hsu 2012] Hsu, Y.C.; Huang, H.P.; Yu, I.S.; Su, K.Y.; Lin, S.R.; Lin, W.C.; Wu, H.L.; Shi, G.Y.; Tao, M.H.; Kao, C.H.; Wu, Y.M.; Martin, P.E.; Lin, S.Y.; Yang, P.C.; Lin, S.W. Serine protease hepsin regulates hepatocyte size and hemodynamic retention of tumor cells by hepatocyte growth factor signaling in mice (2012), Hepatology, 56, 1913-1923.
[Franco 2015] Franco, F.M.; Jones, D.E.; Harris, P.K.; Han, Z.; Wildman, S.A.; Jarvis, C.M.; Janetka, J.W. Structure-based discovery of small molecule hepsin and HGFA protease inhibitors Evaluation of potency and selectivity derived from distinct binding pockets (2015), Bioorg. Med. Chem., 23, 2328-2343 .
[Brunati 2015] Brunati, M.; Perucca, S.; Han, L.; Cattaneo, A.; Consolato, F.; Andolfo, A.; Schaeffer, C.; Olinger, E.; Peng, J.; Santambrogio, S.; Perrier, R.; Li, S.; Bokhove, M.; Bachi, A.; Hummler, E.; Devuyst, O.; Wu, Q.; Jovine, L.; Rampoldi, L. The serine protease hepsin mediates urinary secretion and polymerisation of Zona Pellucida domain protein uromodulin (2015), eLife, 4, e08887 .
[Sroka 2015] Sroka, W.D.; Adamowski, M.; Slupski, P.; Siodmiak, J.; Jarzemski, P.; Odrowaz-Sypniewska, G.; Marszall, M.P. Alpha-methylacyl-CoA racemase and hepsin as urinary prostate cancer markers (2015), Int. J. Biol. Markers, 30, e401-e406 .
[Damalanka 2019] Damalanka, V.C.; Han, Z.; Karmakar, P.; ODonoghue, A.J.; La Greca, F.; Kim, T.; Pant, S.M.; Helander, J.; Klefstroem, J.; Craik, C.S.; Janetka, J.W. Discovery of selective matriptase and hepsin serine protease inhibitors useful chemical tools for cancer cell biology (2019), J. Med. Chem., 62, 480-490 .
[Wilkinson 2017] Wilkinson, D.J.; Desilets, A.; Lin, H.; Charlton, S.; Del Carmen Arques, M.; Falconer, A.; Bullock, C.; Hsu, Y.C.; Birchall, K.; Hawkins, A.; Thompson, P.; Ferrell, W.R.; Lockhart, J.; Plevin, R.; Zhang, Y.; Blain, E.; Lin, S.W.; Leduc, R.; Milner, J.M.; Rowan, A.D. The serine proteinase hepsin is an activator of pro-matrix metalloproteinases molecular mechanisms and implications for extracellular matrix turnover (2017), Sci. Rep., 7, 16693 .